# C8x-C8y:*-C1c:C8x+C8y-C8x+C8y
KEGG reaction class RC00701 (atom-type changes at the reaction centre, the different atoms and the matched atoms)

## Substrate-product pairs
  Indole / Indoleglycerol phosphate

## Reactions
  Indoleglycerol phosphate <=> Indole + D-Glyceraldehyde 3-phosphate (R02340)

## Pathways
  Phenylalanine, tyrosine and tryptophan biosynthesis (rn00400)
  Benzoxazinoid biosynthesis (rn00402)
  Biosynthesis of various plant secondary metabolites (rn00999)
  Metabolic pathways (rn01100)
  Biosynthesis of secondary metabolites (rn01110)

## Orthologs
  tryptophan synthase alpha chain [EC:4.2.1.20] (K01695)
  tryptophan synthase beta chain [EC:4.2.1.20] (K01696)
  tryptophan synthase beta chain [EC:4.2.1.20] (K06001)
  indole-3-glycerol-phosphate lyase [EC:4.1.2.8] (K13222)
